# 2,5-Dimethoxy-4-chloroamphetamine
KEGG compound C22719
Also called: 1-(4-Chloro-2,5-dimethoxyphenyl)propan-2-amine

## Properties
- Formula: C11H16ClNO2
- Exact mass: 229.0870
- Mol weight: 229.70

## Classification
- Narcotics and psychotropics in Japan [br08308.html] > Narcotics by Cabinet Order Article 1 (163 substances)

## Cross-references
- CAS: 123431-31-2
- PubChem: 497620074
